IA biosynthetic and transport pathways from A
Enhancing selective itaconic acid synthesis in Yarrowia lipolytica through targeted metabolite transport reprogramming. Cosetta Ciliberti, et al. Biotechnol Biofuels Bioprod. 2025;18(NA). PMC12177971, F1

Schematic representation of the IA biosynthetic and transport pathways from A.terreus and U. maydis. The figure summarizes the key enzymatic reactions and transport steps involved in the native biosynthesis of IA in both fungi. Enzymes and transporters from A. terreus are shown in green, while those from U. maydis are shown in blue. CadA, cis-aconitate decarboxylase (A. terreus); Itp1, itaconate transport protein (U. maydis); MttA, mitochondrial tricarboxylate transporter (A. terreus); Mtt1, mitochondrial tricarboxylate transporter (U. maydis); MfsA, major facilitator superfamily transporter (A. terreus); Tad1, trans-aconitate decarboxylase (U. maydis); TCA cycle, tricarboxylic acids cycle
